Organism: Homo sapiens

Regulation collected from pathway and interaction resources:
1. AR (Androgen receptor) regulates transcription of [this gene product] [HTRIdb; PMID 20610535]
2. FOXP3 (Forkhead box protein P3) regulates transcription of [this gene product] [HTRIdb; PMID 20554955]
3. Binding partners, no direction known: CCDC85B [HPRD, SPIKE; PMID 16189514]; SCOC [HINT, HuRI; PMID 33961781]

Intercellular roles and location: intracellular

Target: EURL
Identifier: Q9NYK6
Protein name: Protein EURL homolog